TNF
Organism: Homo sapiens

Complexes listed under this subunit:
- TNF, CLEC3B [PDB; PDB:3l9j]
- TNF x3, TNFRSF1A x2 [PDB, SPIKE, hu.MAP, hu.MAP3; PDB:7kpb, PDB:8zui]
- TNFR2 signaling complex: TNF, TNFRSF1B, XPNPEP3 [CORUM; PMID 25609706]
- sTNF:TNR1B receptor-ligand complex: TNF, TNFRSF1B x3 [ComplexPortal, PDB; PMID 30755793, 32518229, 33324405, 21081755, 33495441, 32671059, 33495445, 14755292, 29725328, 36380021, 34712661; PDB:3ALQ, PDB:3alq]
- Soluble tumor necrosis factor complex: TNF x3 [ComplexPortal, PDB; PMID 33800290, 20194223, 32518229, 33495441, 14755292, 2551905, 36380021; PDB:6op0, PDB:6x86, PDB:6x85, PDB:9ojo, PDB:6ooy, PDB:6ooz, PDB:7KP9, PDB:9ok6]